Relations of Homo sapiens KCNIP1 in Comparative Toxicogenomics Database, through Pathway Commons
This database curates links between chemicals and genes. Its gene-to-gene pairs are inferred by rule, often only because both genes are linked to the same chemical, so the cited papers may not show a direct effect.

KCNIP1 is affected by 17alpha-ethynylestradiol [PMID 18936297, 20170705]; Aflatoxin B2 alpha [PMID 30157460]; CGP 52608 [PMID 28238834]; Glyphosate [PMID 31874349]; N-methyl-4-phenylpyridinium [PMID 24810058]; acrylamide [PMID 32763439]; aflatoxin B1 [PMID 27153756, 30157460]; aristolochic acid A [PMID 33212167]; benzo[a]pyrene [PMID 27901495]; benzo[e]pyrene [PMID 30157460]; bis(2-ethylhexyl) phthalate [PMID 31163220]; bisphenol A [PMID 20170705]; copper(II) chloride [PMID 34921933]; ethylparaben [PMID 37690743]; formaldehyde [PMID 27905399]; methapyrilene [PMID 30157460]; ochratoxin A [PMID 30559759]; paracetamol [PMID 26690555]; rotenone [PMID 29955902]; sodium arsenite [PMID 28589171]; triclosan [PMID 30510588].
KCNIP1 is in a complex with RORA.